Relations of Homo sapiens RPSAP39 in Comparative Toxicogenomics Database, through Pathway Commons

RPSAP39 is affected by chloropicrin [PMID 28476498].